fenvalerate (part 1 of 4)
Rattus norvegicus, Comparative Toxicogenomics Database, MeSH C017690

Fenvalerate results in increased expression of mRNA:
- 9330159F19Rikl, A2ml1, A3galt2, Aak1, Abcg1, Abcg4, Abhd8, Abo3, Abr, Acbd4, Acsl1, Acvr1c, Adam2, Adam22, Adam23, Adam7, Adam8, Adcy4, Adcyap1r1, Add1, Adgrb3, Adgrg6, Adgrl3, Adrb3, Adss2, Afdn, Agl, Agpat3, Agtpbp1, Agxt2, Aif1l, Ajm1, Ak5, Akap1, Akap13, Akap14, Akap3, Akap7, Akt3, Aldh6a1, Alox12e, Alpk3, Alx3, Amelx, Amn1, Andpro, Ank2, Ankef1, Ankib1, Ankrd1, Ankrd52, Ankrd6, Ankrd60, Ankrd63, Ano3, Ano8, Ano9, Antxr1, Apod, Apoe, Apol11a, Arf2, Arhgap10, Arhgef28, Arid3b, Arih1, Ark2c, Arl5c, Arl8b, Arl9, Armh4, Arnt2, Arsg, Art1, Arx, Asic2, Asmt, Asphd1, Aspscr1, Atf3, Atosa, Atp1a4, Atp2b3, Atp2b4, Atp2c1, Atp6v0a4, Atp6v1c2, Atp6v1g3, Atp8b2, Atxn1, Aunip, Aurka, Aurkc, Auts2, Avil, B3gnt5, Baalc, Babam2, Basp1, Baz1a, Baz1b, Bbs7, Bcas3, Bdkrb2, Bend4, Bex1, Bfsp1, BICDL3P, Bin2a, Bmp6, Bpifb2, Brca1, Brinp2, C1qtnf4, C3ar1, Cabs1, Cacna1a, Cacna1b, Cacna1c, Cacna1s, Cacnb2, Cacnb4, Cacng5, Cacng7, Calca, Calcr, Calhm6, Camk1g, Camkk2, Camkv, Capn10, Capn3, Capn8, Caprin1, Casc3, Casp9, Casz1, Cbfb, Cblif, Cbln1, Cc2d2a, Ccdc127, Ccdc13, Drc12, Ccdc25, Ccdc30, Drc2, Cckar, Ccl3, Ccl7 (PMID 30307764)
- Ccn4, Ccn5, Ccna2, Ccrl2, Cd28, Cd38, Cdc45, Cdh11, Cdh13, Cdh23, Cdk13, Cdk6, Cdk9, Cdkn1a, Cebpe, Celf5, Cenpt, Cep126, Cep350, Cep68, Cep76, Cerkl, Cfap100, Cfap144, Cfc1, Cfdp1, Chaf1b, Chd7, Chek2, Chm, Chrna3, Chrna9, Chrnb1, Chrne, Chst6, Cimap3, Cish, Ckap4, Clasrp, Cldn10, Clic4, Cltc, Cma1, Cmklr1, Cmtm4, Cnbd2, Cngb1, Cnmd, Cnot6, Cnst, Cntfr, Col23a1, Col2a1, Col5a3, Cop1, Cops7b, Cox6b2, Cpa1, Cpa3, Cpeb1, Cplane1, Cplx3, Cracdl, Creb3l4, Crebrf, Crtac1, Csf1, Csnk1e, Csnk1g3, Cst5, Cst6, Ctdspl, Ctnnd2, Ctns, Cul9, Cuzd1, Cxcr2, Cyp2b12, Cyp4v3, Cysltr1, Cysltr2, Cyss, Cyth3, Dact1, Dag1, Dbt, Dcaf6, Dclre1b, Ddr1, Ddx11, Ddx17, Ddx25, Ddx3x, Ddx50, Defb1, Deup1, Dffb, Dgkb, Dgkd, Dgke, Dguok, Dhh, Dhrs7c, Dhx34, Diaph3, Dio3, Dipk2a, Dlg3, Dlgap1, Dlx3, Dlx5, Dmrt2, Dmrtc1c1, Dnah1, Dnah17, Dnai7, Dnajb13, Dnajb2, Dnajb3, Dnajc17, Dnajc30, Dnm1l, Dpm1, Drc3, Drd3, Drd4, Drp2, Dscam, Dsg1, Dst, Dus4l, Dusp1, Dusp9, Dvl2, Dync2h1, Dzip3, E2f8, Ebf2, Edn2, Eef2k, Eeig2, Drc8, Efhc2, Efr3a, Egr3, Egr4, Elavl2, Elavl4, Elf2, Elfn2 (PMID 30307764)
- Elovl4, Enah, Endod1, Entpd4, Epcip, Epha4, Epha7, Ephx4, Epn2, Erap1, Ercc8, Erhl1, Ermn, Eya2, F2rl1, F8, Fam110c, Fam168a, Fam171a1, Fam181b, Fam193a, Fam209a, Fam20b, Fam219a, Fam221a, Fam241a, Fam78b, Fam81a, Sack1f, Fanca, Fancb, Far1, Faslg, Fbrsl1, Fbxl22, Fbxo10, Fbxo28, Fbxw2, Fcho1, Fcnb, Fcrl6, Fes, Fez1, Fezf2, Fgb, Fgd4, Fgf12, Fgf13, Fgf14, Fgf3, Fgf9, Fgl2, Fhl2, Fibin, Filip1, Flnc, Flt1, Flywch2, Fmo4, Fmo5, Fnbp1, FND3C2, Foxc1, Frs2, Fryl, Fsaf1, Fscn1, Fscn2, Fshb, Fstl4, Fyttd1, Fzr1, Gabarap, Gabbr1, Gabrg1, Gabrg2, Gabrg3, Gal3st1, Galnt14, Galnt16, Gap43, Garin4, Gast, Gata1, Gdf10, Ggt1, Gh1, Git2, Gja3, Gja5, Gjb3, Glal, Gls, Glycam1, Gnai1, Gnao1, Gng13, Gns, Golim4, Gon4l, Gpc3, Gpm6a, Gpr162, Gpr176, Gpr20, Gpr83, Gpr85, Gprasp2, Grap2, Greb1, Grem1, Grhl1, Gria2, Gria4, Grik2, Grin1, Grin2d, Grin3a, Grin3b, Grip2, Grm1, Grm5, Grm8, Gspt2, Gtsf1l, Gucy1a1, Gucy1a2, Gucy2c, H2ap, Hacd4, Hadh, Hadha, Haghl, Hapln1, Hapstr1, Hbe1, Hbegf, Hcn3, Hcrtr1, Hdgfl3, Helt, Hk2, Hmgxb4, Homez, Hoxb6, Hoxd8, Hpca, Hpcal4, Hpgd, Hps1 (PMID 30307764)
- Hrh2, Hrh4, Hsd17b1, Hsd17b14, Hsd17b3, Hsf2bp, Hspa12b, Hspa2, Hspb7, Htr1f, Htr2c, Htr6, Hycc2, Hyou1, Iapp, Ica1l, Icam2, Ift81, Igf1r, Igf2, Igf2bp1, Igfbpl1, Il12b, Il1r1, Il22ra2, Il5, Il6, Ildr1, Immt, Impg1, Inafm1, Incenp, Inka1, Ino80e, Insm2, Ints6l, Ints7, Ipo5, Drc11, Iqsec2, Irx4, Itga11, Itga9, Itgam, Itpr3, Jdp2, Jkampl, Kank2, Katnal1, Katnbl1, Kbtbd6, Kcna6, Kcnab1, Kcnc2, Kcnc3, Kcnd3, Kcng2, Kcng3, Kcnh5, Kcnip1, Kcnj11, Kcnj14, Kcnj5, Kcnk10, Kcnk4, Kcnn2, Kcns3, Kcnv1, Kcnv2, Kctd1, Kif13a, Kif15, Kif1b, Kif2c, Kif3a, Kif5a, Kif7, Kit, Kitlg, Klhl31, Klhl41, Klk1c4, Klk1c9, Klk8, Klrh1, Klrk1, Knstrn, Kremen1, Krt15, Krt86, Krt90, Krtap13-2l1, Krtcap3, Lad1, Lama5, Lamc3, Lao1, Lbr, Lce3d, Lcn1, Ldhc, Lemd3, Leng1, Lep, Lepr, Letmd1, Lhcgr, Lhx5, Limd1, Limk1, Lin37, Lix1, Lnpep, Lnx1, Lonp1, Lox, Loxl1, Loxl2, Lrfn1, Lrfn5, Lrpap1, Lrrc1, Lrrc20, Lrrc38, Lrrc39, Lrrc4b, Lrrc51, Lrrc73, Lsamp, Lsg1, Lsp1, Mab21l1, Mab21l2, Maff, Mag, Mageb16, Mak, Mak16, Mal, Man1a2, Map3k19, Map3k6, Map3k9, Map4k4, Map7, Map7d2, Marchf10, Marveld1, Mast2, Matn1 (PMID 30307764)
- Mau2, Mbd5, Mbnl1, Mcm10, Mcpt1, Mcts2, Me2, Med20, Med31, Medag, Mef2d, Megf10, Megf6, Megf8, Meig1, Mex3c, Mfap3l, Mfsd11, Mgat3, Mgat5b, Mical1, Mid1, Mlip, Mllt6, Mmel1, Mmp28, Mmp9, Mobp, Mog, Mospd4, Moxd1, Mpp2, Mpp7, Mpped1, Mrap2, Mre11, Mrpl17, Ms4a2, Mstn, Mtcl1, Mtfr2, Mthfd2l, Mtmr11, Mtmr2, Mto1, Mtrf1l, Mup5, Mybl2, Mybpc1, Mycn, Myef2, Myh4, Myo1c, Myom2, Myzap, Naa25, Naaa, Nap1l2, Necab1, Necab3, Nectin2, Nedd4, Nedd4l, Nefh, Nefl, Nek9, Neo1, Nfix, Ngb, Ngfr, Nhsl2, Nim1k, Ninj2, Nkx2-1, Nkx2-2, Nkx2-3, Nme4, Nmu, Noc3l, Nol4, Nolc1, Noxo1, Npffr2, Nppa, Nr3c1, Nr4a2, Nrf1, Nrg1, Nrg2, Nrip3, Nrl, Nrsn1, Ntn5, Ntrk2, Ntsr1, Nup214, Nup58, Nxf7, Odad4, Odr4, Ogt, Olfml2a, Olr1493, Opalin, Opcml, Opn1sw, Oprk1, Oprl1, Optc, Or1n1, Or5ak25, Orc6, Osbp, Osbpl1a, Otulinl, P2rx2, P2rx3, P2rx5, P2ry4, Padi3, Palm2akap2, Palmd, Parpbp, Parvb, Pask, Patl1, Pcdh20, Pcdh9, Pcdhb9, Pcsk1n, Pcsk5, Pde12, Pde4a, Pde8b, Pdgfd, Pdha2, Pdlim2, Pdzd4, Pex11a, Pfkfb2, Pgbd5, Pgc, Phb2, Pheta2, Phex, Phf14, Phf21a, Pierce1, Pinlyp, Pitx1 (PMID 30307764)
- Pkhd1l1, Pla2g2d, Plaat5, Plcd4, Plcxd3, Plekhd1, Plekhh2, Plekhm3, Pllp, Plp1, Plppr5, Pmch, Pmm2, Pmp22, Pnn, Pnpla8, Poc1a, Pofut2, Poln, Porcn, Postn, Pou1f1, Pou2af3, Ppbp, Ppfia2, Ppfia4, Ppig, Ppp1r1c, Ppp1r36, Ppp1r3b, Ppp3cc, Ppp3r1, Prb3, Prdm2, Prex2, Prkcb, Prkci, Prkd1, Prkg2, Prkx, Prl8a2, Prl8a3, Prl8a9, Prm1, Prm3, Prp2l1, Prpf38b, Prps2, Prr27, Prr36, Prrc2b, Prrt1, Prrt3, Prss21, Prss22, Prss36, Psg16, Psgb1, Psip1, Ptafr, Pth1r, Ptk2b, Ptk7, Ptp4a3, Ptpn5, Ptprk, Ptprz1, Purg, Pus10, Pus3, Pygm, Qrich2, Qsox1, Rab14, Rab6b, Rab7b, Rabgap1, Rabl6, Rad50, Rae1, Ralgapa1, Rap1gap2, Rap1gds1, Raph1, Rapsn, Rasa2, Rasgrf1, Ratnp-3b, Rax, Rbbp9, Rbfox3, Rbm17, Rbm18, Rbm20, Rbm7, Rbp2, Rbpj, Rcbtb2, Rd3l, Reep1, Reep2, Rem1, Repin1, Retnla, Retreg3, Rexo1, Rfx3, Rfx7, RGD1565959, Rgs22, Rgs8, Rhag, Riiad1, Rimbp2, Rims2, Ripor2, Ripply3, Rlig1, Rln1, Rln3, Rnase1l2, Rnase2, Rnd1, Rnf182, Rnf20, Rnf207, Rnf213, Rnf227, Rnf31, Rnpc3, Ropn1l, Rpia, Rpl39, Rps4x-ps1, Rpusd1, Rrad, Rragd, RT1-N3, Runx1t1, Ryr2, S100a3, S100vp, S1pr5, Samd9, Sash3, Scap, Scd2, Scel, Scg5, Scgb1a1 (PMID 30307764)
- Scgb1d2, Scn11a, Scn2b, Sdccag8, Sdr39u1, Sel1l3, Selp, Sema3g, Sema5a, Septin5, Septin6, Serpina5, Serpinb11, Serpinb3, Sertm1, Setd1a, Sez6l, Sfrp2, Sftpb, Sgsm1, Mnmip1, Shank1, Shisa7, Shisa8, Shisal2b, Shprh, Shroom3, Sipa1l2, Sipa1l3, Sirt4, Six3, Six4, Six6, Slain1, Slc12a6, Slc12a8, Slc14a2, Slc16a1, Slc16a13, Slc16a8, Slc17a7, Slc1a6, Slc22a23, Slc24a3, Slc24a4, Slc30a9, Slc32a1, Slc35c2, Slc36a3, Slc38a1, Slc39a5, Slc45a1, Slc45a3, Slc51a, Slc52a3, Slc5a1, Slc7a1, Slc9a6, Slco1a6, Slco3a1, Slfn4, Slirp, Slit1, Slit2, Slitrk3, Sln, Slurp2, Smarca4, Smarcc2, Smgc, Smim29, Smpx, Smr3b, Snap29, Snap91, Sncaip, Sncg, Sned1, Snhg11, Snrnp48, Sntg2, Snx18, Snx5, Socs1, Sorbs3, Sorcs2, Sorcs3, Sorl1, Sost, Sowaha, Sox17, Sox4, Sp3, Spaca6, Spam1, Spata13, Spata2L, Spata6, Spdya, Sphkap, Spink8, Spry3, Sptbn1, Srebf2, Srpx, Srsf10, Srxn1, Ssc4d, Sst, St6gal1, St6galnac6, Stap1, Stard9, Stfa3, Stk32c, Stk36, Stmn3, Stn1, Stox2, Strn4, Stx11, Stx1a, Stxbp2, Stxbp5, Sucla2, Sulf1, Sulf2, Sv2b, Sval1, Svep1, Svil, Syf2, Syn2, Synj2bp, Sypl2, Syt13, Syt17, Syt2, Syt5, Syt7, Syt9, Taar1, Tacr1, Tacr2, Tagln3, Tamalin, Tardbp, Tas2r118, Tas2r123, Tas2r126 (PMID 30307764)
- Tax1bp3, Tbc1d30, Tbc1d4, Tbx15, Tcaim, Tcf3, Tcp11l1, Tctn1, Tdh, Tedc1, Teddm1a, Teddm3, Tekt3, Tenm2, Tenm3, Tex46, Tfcp2, Tfe3, Tgoln2, Thap3, Thbd, Thbs3, Thoc2, Tia1, Timp2, Tk1, Tlcd3b, Tlk2, Tmc8, Tmcc1, Tmcc3, Tmco5a, Tmem116, Tmem120b, Tmem132e, Tmem178b, Tmem200c, Tmem237, Tmem52, Tmem59l, Tmem63c, Tmem89, Tmie, Tmod4, Tnc, Tnf, Tnfrsf11b, Tnfrsf21, Tnnc1, Tnnt2, Tnp1, Tnrc6a, Tox3, Tp53rkb, Tpgs1, Tpst1, Tra2a, Trabd2b, Trat1, Trdn, Treh, Trh, Trhr, Trim16, Trim9, Trmt10a, Trmt9b, Trpc1, Trpc4, Trpm8, Trps1, Trpv1, Tspy1, Tspyl4, Ttc39b, Ttc7b, Ttc9, Tti2, Ttyh1, Tube1, Tufm, Tulp1, Uba7, Ubap1l, Ube2b, Ube2ql1, Ube2u, Ube4a, Ubqln3, Ubr4, Ubxn11, Ucma, Uggt2, Ugt8, Unc13c, Unc5b, Unc79, Upk2, Uqcrc2, Usp11, Usp25, Usp31, Usp49, Usp6nl, Utrn, Vamp1, Vax2, Vcan, Vdr, Vldlr, Vof16, Vom1r100, Vom1r101, Vom1r90, Vom2r27, Vom2r31, Vom2r40, Vps25, Vsig8, Vsnl1, Vwc2, Wdr35, Wdr44, Wdr89, Wfdc18, Wfdc5, Wnt6, Wnt7a, Wtip, Wwc2, Wwp1, Xiap, Xlr4a, Ydjc, Ypel1, Zbtb10, Zbtb20, Zc3hav1l, Zcchc12, Zfhx2, Zfp292, Zfp316, Zfp41, Zfp474, Zfp488, Zfp536, Zfp592, Zfp668, Zfp68, Zfp771 (PMID 30307764)
- Zfp846, Zfpm1, Zfpm2, Zfyve28, Zic1, Zmym3, Zpr1, Zzef1 (PMID 30307764)
- Arg2, Cd24, Krt8, Lcn2, Phlda1 (PMID 31524104)
- Pink1, Uchl1 (PMID 31734597)
- Bdnf (PMID 16166269)
- Cyp11a1 (PMID 16001830)
- Cyp2b1 (PMID 11377398)
- Cyp3a23-3a1 (PMID 20599767)
- Esr1 (PMID 24388911)
- Star (PMID 15907653)
- Tp53 (PMID 33656234)

Fenvalerate results in decreased expression of mRNA:
- Abcb1a, Adarb1, Adora1, Ak7, Akap5, Ankrd9, Brf1, C2h1orf52, Ca6, Ccser2, Cela1, Cenpx, Cirbp, Clec16a, Col10a1, Cryba1, Csdc2, Ctsq, Cx3cl1, Cxcl14, Cyp7a1, Cyth1, Dbp, Dop1a, Dph7, Edc3, Ednra, Elmo2, Elovl6, Fads3, Fbxl6, Fbxw8, Gja4, Gna14, Gnl1, Gpr153, Gstt3, Gucy1b2, Hdac10, Helz, Hsd17b2, Ikbip, Inmt, Irf5, Jund, Klhl4, Krt4, Lat, Lrrc29, Mchr1, Mef2c, Metap1, Morn4, Ms4a7, Mtmr1, Npas2, Npl, Nr0b2, Nr1d1, Nudt13, Pbsn, Pced1a, Pdlim7, Pdxkl1, Pknox1, Pkp3, Pla2g2a, Pla2g6, Plaur, Prss37, Rabep2, Rasl11b, Rbm19, Reck, Rfc1, Rhbdf1, Ring1, Rps6ka5, Rrm1, Sars2, Scaf1, Scamp5, Scx, Slc25a21, Slc66a3, Spata24, Srsf11, Strada, Syce3, Tagln, Tbc1d17, Tbc1d22b, Thy1, Tmed1, Tmem117, Cnot12, Trim47, Tyro3, Ube3d, Vwf, Wdr12, Yipf3, Zfp322a, Zic2 (PMID 30307764)
- Cyp11a1 (PMID 15907653)
- Hsd17b1 (PMID 16001830)
- Star (PMID 19892000)

Fenvalerate results in decreased expression of protein:
- Acat2, Ak2, Alb, Aldoa, Atp5f1a, Bpgm, Ca2, Cct3, Cenpf, Cfap161, Cfap300, Cfb, Dld, Dmac2l, Dnpep, Dstn, Ech1, Eif4a3, Fahd2a, Galm, Gapdhs, Gmps, Gsto1, Gstp1, Hagh, Hbb-b1, Hnrnpd, Hpx, Hsp90aa1, Hsp90b1, Hspa4l, Il31ra, Isyna1, Klc2, Lap3, Ldha, Me2, Mgll, Ndufb10, Ndufb9, Nit2, Npc2, Oat, Odf1, Odf2, Pdha2, Pgam1, Pgam2, Phospho1, Ppia, Psma2, Psmb1, Psmb5, Rdh14, Ropn1, Spryd4, Thop1, Tppp2, Trap1, Tubb4b, Vcp, Vdac2 (PMID 33656234)
- Sqstm1, Th (PMID 31734597)
- Thra, Thrb (PMID 32693020)
- Cyp11a1 (PMID 15907653)
- Gria2 (PMID 26961610)

Fenvalerate results in increased expression of protein:
- Ak3, Cct8, Cox5a, Czib, Dctn2, Etfa, Galk1, Gapdh-ps2, Glod4, Glul, Gmfb, Gnb2, Hbb-bs, Hnrnpk, Idh3a, Idh3b, Lypla1, Naalad2, Nudc, Pgk2, Ppp1cc, Psmc4, Tp53, Tuba1c, Ube2n (PMID 33656234)
- Phlda1 (PMID 31524104)
- Star (PMID 15907653)

Fenvalerate results in increased activity of protein:
- Cat, Sod1 (PMID 10355540)
- Got1, Gpt (PMID 15186033)
- Ache (PMID 8385837)
- Alpl (PMID 15696646)
- Esr1 (PMID 20410157)
- Nr1i2 (PMID 19249324)

Fenvalerate results in decreased activity of protein:
- Cat, Gsr, Sod1 (PMID 15892188)
- Ache (PMID 15186033)
- G6pd (PMID 12507254)
- Maoa (PMID 8385837)

Fenvalerate metabolite results in increased activity of protein:
- Acox1, CYP1A, Cyp4a1, Ephx1, Ephx2 (PMID 10630566)

Fenvalerate affects the expression of protein:
- Fabp9, Gpx4, Hnrnpa2b1, Hspa5, Hspa8 (PMID 33656234)

Fenvalerate metabolite results in decreased activity of protein:
- Cat, Gsr, Sod1 (PMID 15892188)

Fenvalerate results in increased cleavage of protein:
- Casp3, Parp1 (PMID 30307764)

Fenvalerate results in increased phosphorylation of protein:
- Mapk1, Mapk3 (PMID 30307764)

Fenvalerate affects the activity of protein:
- Ache (PMID 10355540)

Fenvalerate metabolite results in increased expression of protein:
- Cyp4a1 (PMID 10630566)

Fenvalerate binds to protein:
- Esr1 (PMID 12396874)

Fenvalerate affects the expression of:
- Ggt1 (PMID 12479040)

Fenvalerate results in decreased phosphorylation of protein:
- Mtor (PMID 31734597)

Interactions in context:
- [cypermethrin co-treated with decamethrin co-treated with fenvalerate co-treated with cyhalothrin co-treated with Allethrins] results in decreased expression of A2M protein (PMID 34896426)
- [cypermethrin co-treated with decamethrin co-treated with fenvalerate co-treated with cyhalothrin co-treated with Allethrins] results in decreased expression of ABCB6 protein (PMID 34896426)
- [cypermethrin co-treated with decamethrin co-treated with fenvalerate co-treated with cyhalothrin co-treated with Allethrins] results in decreased expression of ABCG5 protein (PMID 34896426)
- [cypermethrin co-treated with fenvalerate] results in decreased activity of ACHE protein (PMID 10355540)
- [cypermethrin co-treated with decamethrin co-treated with fenvalerate co-treated with cyhalothrin co-treated with Allethrins] results in decreased expression of ACKR3 protein (PMID 34896426)
- [cypermethrin co-treated with decamethrin co-treated with fenvalerate co-treated with cyhalothrin co-treated with Allethrins] results in decreased expression of ACSBG2 protein (PMID 34896426)
- [cypermethrin co-treated with decamethrin co-treated with fenvalerate co-treated with cyhalothrin co-treated with Allethrins] results in decreased expression of ACTN1 protein (PMID 34896426)
- [cypermethrin co-treated with decamethrin co-treated with fenvalerate co-treated with cyhalothrin co-treated with Allethrins] results in increased expression of ADAMTS7 protein (PMID 34896426)
- [cypermethrin co-treated with decamethrin co-treated with fenvalerate co-treated with cyhalothrin co-treated with Allethrins] results in decreased expression of ADCY2 protein (PMID 34896426)
- [cypermethrin co-treated with decamethrin co-treated with fenvalerate co-treated with cyhalothrin co-treated with Allethrins] results in decreased expression of ADD1 protein (PMID 34896426)
- [cypermethrin co-treated with decamethrin co-treated with fenvalerate co-treated with cyhalothrin co-treated with Allethrins] results in decreased expression of AEBP1 protein (PMID 34896426)
- [cypermethrin co-treated with decamethrin co-treated with fenvalerate co-treated with cyhalothrin co-treated with Allethrins] results in decreased expression of ALOX15 protein (PMID 34896426)
- [cypermethrin co-treated with decamethrin co-treated with fenvalerate co-treated with cyhalothrin co-treated with Allethrins] affects the expression of AMH mRNA (PMID 34896426)
- [fenvalerate co-treated with Allethrins co-treated with cypermethrin co-treated with decamethrin co-treated with cyhalothrin] results in decreased expression of AMH mRNA (PMID 36053783)
- [cypermethrin co-treated with decamethrin co-treated with fenvalerate co-treated with cyhalothrin co-treated with Allethrins] results in decreased expression of ANKH protein (PMID 34896426)
- [cypermethrin co-treated with decamethrin co-treated with fenvalerate co-treated with cyhalothrin co-treated with Allethrins] results in decreased expression of ANXA6 protein (PMID 34896426)
- [Allethrins co-treated with cyhalothrin co-treated with cypermethrin co-treated with decamethrin co-treated with fenvalerate] results in decreased expression of AR mRNA (PMID 33051911)
- [cypermethrin co-treated with decamethrin co-treated with fenvalerate co-treated with cyhalothrin co-treated with Allethrins] results in decreased expression of AR mRNA (PMID 34896426)
- [cypermethrin co-treated with decamethrin co-treated with fenvalerate co-treated with cyhalothrin co-treated with Allethrins] results in increased expression of AR mRNA (PMID 33396045)
- [cypermethrin co-treated with decamethrin co-treated with fenvalerate co-treated with cyhalothrin co-treated with Allethrins] results in decreased expression of ARMC5 protein (PMID 34896426)
- [cypermethrin co-treated with decamethrin co-treated with fenvalerate co-treated with cyhalothrin co-treated with Allethrins] affects the expression of ARPC1B protein (PMID 34896426)
- [cypermethrin co-treated with decamethrin co-treated with fenvalerate co-treated with cyhalothrin co-treated with Allethrins] results in decreased expression of ATN1 protein (PMID 34896426)
- [cypermethrin co-treated with decamethrin co-treated with fenvalerate co-treated with cyhalothrin co-treated with Allethrins] results in decreased expression of ATP2A1 protein (PMID 34896426)
- [cypermethrin co-treated with decamethrin co-treated with fenvalerate co-treated with cyhalothrin co-treated with Allethrins] results in decreased expression of AVIL protein (PMID 34896426)
- [cypermethrin co-treated with decamethrin co-treated with fenvalerate co-treated with cyhalothrin co-treated with Allethrins] results in decreased expression of BAX mRNA (PMID 34896426)
- [cypermethrin co-treated with decamethrin co-treated with fenvalerate co-treated with cyhalothrin co-treated with Allethrins] results in increased expression of BAX mRNA (PMID 33396045)
- [fenvalerate co-treated with Allethrins co-treated with cypermethrin co-treated with decamethrin co-treated with cyhalothrin] results in decreased expression of BAX mRNA (PMID 36053783)
- [cypermethrin co-treated with decamethrin co-treated with fenvalerate co-treated with cyhalothrin co-treated with Allethrins] results in decreased expression of BCAN protein (PMID 34896426)
- [cypermethrin co-treated with decamethrin co-treated with fenvalerate co-treated with cyhalothrin co-treated with Allethrins] results in increased expression of BCL2 mRNA (PMID 33396045, 34896426)
- [fenvalerate co-treated with Allethrins co-treated with cypermethrin co-treated with decamethrin co-treated with cyhalothrin] results in increased expression of BCL2 mRNA (PMID 36053783)
- [cypermethrin co-treated with decamethrin co-treated with fenvalerate co-treated with cyhalothrin co-treated with Allethrins] results in decreased expression of BRCA1 protein (PMID 34896426)
- [Allethrins co-treated with cyhalothrin co-treated with cypermethrin co-treated with decamethrin co-treated with fenvalerate] results in decreased expression of BRDT mRNA (PMID 33051911)
- [cypermethrin co-treated with decamethrin co-treated with fenvalerate co-treated with cyhalothrin co-treated with Allethrins] affects the expression of BRDT mRNA (PMID 34896426)
- [cypermethrin co-treated with decamethrin co-treated with fenvalerate co-treated with cyhalothrin co-treated with Allethrins] results in decreased expression of BRDT mRNA (PMID 33396045)
- [cypermethrin co-treated with decamethrin co-treated with fenvalerate co-treated with cyhalothrin co-treated with Allethrins] results in decreased expression of BRDT protein (PMID 34896426)
- [cypermethrin co-treated with decamethrin co-treated with fenvalerate co-treated with cyhalothrin co-treated with Allethrins] results in decreased expression of BRINP3 protein (PMID 34896426)
- [cypermethrin co-treated with decamethrin co-treated with fenvalerate co-treated with cyhalothrin co-treated with Allethrins] results in decreased expression of CACNA1C protein (PMID 34896426)
- [cypermethrin co-treated with decamethrin co-treated with fenvalerate co-treated with cyhalothrin co-treated with Allethrins] results in decreased expression of CACNA1S protein (PMID 34896426)
- [cypermethrin co-treated with decamethrin co-treated with fenvalerate co-treated with cyhalothrin co-treated with Allethrins] results in decreased expression of CACNA2D1 protein (PMID 34896426)
- [cypermethrin co-treated with decamethrin co-treated with fenvalerate co-treated with cyhalothrin co-treated with Allethrins] affects the expression of CAMKK1 protein (PMID 34896426)
- [cypermethrin co-treated with decamethrin co-treated with fenvalerate co-treated with cyhalothrin co-treated with Allethrins] results in increased expression of CAMSAP1 protein (PMID 34896426)
- [cypermethrin co-treated with decamethrin co-treated with fenvalerate co-treated with cyhalothrin co-treated with Allethrins] results in decreased expression of CARMIL3 protein (PMID 34896426)
- CAT protein inhibits the reaction [fenvalerate results in increased cleavage of CASP3 protein] (PMID 30307764)
- [cypermethrin co-treated with decamethrin co-treated with fenvalerate co-treated with cyhalothrin co-treated with Allethrins] affects the expression of CASP3 mRNA (PMID 34896426)
- [cypermethrin co-treated with decamethrin co-treated with fenvalerate co-treated with cyhalothrin co-treated with Allethrins] affects the expression of CASP9 mRNA (PMID 34896426)
- [cypermethrin co-treated with decamethrin co-treated with fenvalerate co-treated with cyhalothrin co-treated with Allethrins] results in decreased expression of CASP9 mRNA (PMID 33396045)
- [fenvalerate co-treated with Allethrins co-treated with cypermethrin co-treated with decamethrin co-treated with cyhalothrin] results in increased expression of CASP9 mRNA (PMID 36053783)
- CAT protein inhibits the reaction [fenvalerate results in increased cleavage of PARP1 protein] (PMID 30307764)
- [cypermethrin co-treated with decamethrin co-treated with fenvalerate co-treated with cyhalothrin co-treated with Allethrins] affects the activity of CAT protein (PMID 33396045)
- [cypermethrin co-treated with decamethrin co-treated with fenvalerate co-treated with cyhalothrin co-treated with Allethrins] results in increased activity of CAT protein (PMID 35678313)
- [cypermethrin co-treated with fenvalerate] results in increased activity of CAT protein (PMID 10355540)
- [cypermethrin co-treated with decamethrin co-treated with fenvalerate co-treated with cyhalothrin co-treated with Allethrins] results in decreased expression of CC2D1A protein (PMID 34896426)
- [cypermethrin co-treated with decamethrin co-treated with fenvalerate co-treated with cyhalothrin co-treated with Allethrins] results in decreased expression of CCN1 protein (PMID 34896426)
- [Allethrins co-treated with cyhalothrin co-treated with cypermethrin co-treated with decamethrin co-treated with fenvalerate] results in decreased expression of CD9 mRNA (PMID 33051911)
- [cypermethrin co-treated with decamethrin co-treated with fenvalerate co-treated with cyhalothrin co-treated with Allethrins] affects the expression of CD9 mRNA (PMID 34896426)
- [cypermethrin co-treated with decamethrin co-treated with fenvalerate co-treated with cyhalothrin co-treated with Allethrins] results in increased expression of CD9 mRNA (PMID 33396045)
- [cypermethrin co-treated with decamethrin co-treated with fenvalerate co-treated with cyhalothrin co-treated with Allethrins] results in decreased expression of CDH22 protein (PMID 34896426)
- [cypermethrin co-treated with decamethrin co-treated with fenvalerate co-treated with cyhalothrin co-treated with Allethrins] results in decreased expression of CDK5RAP2 protein (PMID 34896426)
- [cypermethrin co-treated with decamethrin co-treated with fenvalerate co-treated with cyhalothrin co-treated with Allethrins] results in decreased expression of CFTR protein (PMID 34896426)
- [Allethrins co-treated with cyhalothrin co-treated with cypermethrin co-treated with decamethrin co-treated with fenvalerate] results in decreased expression of CIITA mRNA (PMID 33051911)
- [cypermethrin co-treated with decamethrin co-treated with fenvalerate co-treated with cyhalothrin co-treated with Allethrins] results in decreased expression of CIITA mRNA (PMID 34896426)
- [cypermethrin co-treated with decamethrin co-treated with fenvalerate co-treated with cyhalothrin co-treated with Allethrins] results in increased expression of CIITA mRNA (PMID 33396045)
- [fenvalerate co-treated with Allethrins co-treated with cypermethrin co-treated with decamethrin co-treated with cyhalothrin] results in decreased expression of CIITA mRNA (PMID 36053783)
- [Allethrins co-treated with cyhalothrin co-treated with cypermethrin co-treated with decamethrin co-treated with fenvalerate] results in decreased expression of CLU mRNA (PMID 33051911)
- [cypermethrin co-treated with decamethrin co-treated with fenvalerate co-treated with cyhalothrin co-treated with Allethrins] results in decreased expression of CNTN3 protein (PMID 34896426)
- [cypermethrin co-treated with decamethrin co-treated with fenvalerate co-treated with cyhalothrin co-treated with Allethrins] results in decreased expression of COL27A1 protein (PMID 34896426)
- [cypermethrin co-treated with decamethrin co-treated with fenvalerate co-treated with cyhalothrin co-treated with Allethrins] results in decreased expression of COLEC12 protein (PMID 34896426)
- [cypermethrin co-treated with decamethrin co-treated with fenvalerate co-treated with cyhalothrin co-treated with Allethrins] results in decreased expression of COPS2 protein (PMID 34896426)
- [Allethrins co-treated with cyhalothrin co-treated with cypermethrin co-treated with decamethrin co-treated with fenvalerate] results in decreased expression of CREB1 mRNA (PMID 33051911)
- [cypermethrin co-treated with decamethrin co-treated with fenvalerate co-treated with cyhalothrin co-treated with Allethrins] affects the expression of CREB1 mRNA (PMID 33396045, 34896426)
- [Allethrins co-treated with cyhalothrin co-treated with cypermethrin co-treated with decamethrin co-treated with fenvalerate] affects the expression of CREBBP mRNA (PMID 33051911)
- [cypermethrin co-treated with decamethrin co-treated with fenvalerate co-treated with cyhalothrin co-treated with Allethrins] results in decreased expression of CREBBP mRNA (PMID 33396045, 34896426)
- [cypermethrin co-treated with decamethrin co-treated with fenvalerate co-treated with cyhalothrin co-treated with Allethrins] affects the expression of CREM mRNA (PMID 34896426)
- [cypermethrin co-treated with decamethrin co-treated with fenvalerate co-treated with cyhalothrin co-treated with Allethrins] results in decreased expression of CREM mRNA (PMID 33396045)
- [fenvalerate co-treated with Allethrins co-treated with cypermethrin co-treated with decamethrin co-treated with cyhalothrin] results in decreased expression of CREM mRNA (PMID 36053783)
- [cypermethrin co-treated with decamethrin co-treated with fenvalerate co-treated with cyhalothrin co-treated with Allethrins] affects the expression of CYBB mRNA (PMID 33396045)
- [Allethrins co-treated with cyhalothrin co-treated with cypermethrin co-treated with decamethrin co-treated with fenvalerate] results in increased expression of CYP11A1 mRNA (PMID 33051911)
- [cypermethrin co-treated with decamethrin co-treated with fenvalerate co-treated with cyhalothrin co-treated with Allethrins] results in increased expression of CYP11A1 mRNA (PMID 33396045, 34896426)
- [fenvalerate co-treated with Allethrins co-treated with cypermethrin co-treated with decamethrin co-treated with cyhalothrin] results in increased expression of CYP11A1 mRNA (PMID 36053783)
- [Allethrins co-treated with cyhalothrin co-treated with cypermethrin co-treated with decamethrin co-treated with fenvalerate] affects the expression of CYP17A1 mRNA (PMID 33051911)
- [cypermethrin co-treated with decamethrin co-treated with fenvalerate co-treated with cyhalothrin co-treated with Allethrins] affects the expression of CYP17A1 mRNA (PMID 34896426)
- [cypermethrin co-treated with decamethrin co-treated with fenvalerate co-treated with cyhalothrin co-treated with Allethrins] results in decreased expression of CYP17A1 mRNA (PMID 33396045)
- [cypermethrin co-treated with decamethrin co-treated with fenvalerate co-treated with cyhalothrin co-treated with Allethrins] results in decreased expression of CYP17A1 protein (PMID 34896426)
- [fenvalerate co-treated with Allethrins co-treated with cypermethrin co-treated with decamethrin co-treated with cyhalothrin] results in increased expression of CYP17A1 mRNA (PMID 36053783)
- [Allethrins co-treated with cyhalothrin co-treated with cypermethrin co-treated with decamethrin co-treated with fenvalerate] affects the expression of CYP19A1 mRNA (PMID 33051911)
- [cypermethrin co-treated with decamethrin co-treated with fenvalerate co-treated with cyhalothrin co-treated with Allethrins] affects the expression of CYP19A1 mRNA (PMID 33396045)
